1-O-Sinapoyl-beta-D-glucose (cpd00865) in ModelSEED biochemistry

formula C17H22O10, charge 0, mass 386.0; SMILES COc1cc(/C=C/C(=O)O[C@@H]2O[C@H](CO)[C@@H](O)[C@H](O)[C@H]2O)cc(OC)c1O; InChIKey XRKBRPFTFKKHEF-DGDBGZAXSA-N

Synonyms: (2E)-3-(4-hydroxy-3,5-dimethoxyphenyl)prop-2-enoyl beta-D-glucopyranoside; (E)-(2S,3R,4S,5S,6R)-TETRAHYDRO-3,4,5-TRIHYDROXY-6-(HYDROXYMETHYL)-2H-PYRAN-2-YL 3-(4-HYDROXY-3,5-DIMETHOXYPHENYL)ACRYLATE; 1-O-(trans-sinapoyl)-beta-D-glucose; 1-O-Sinapoyl beta-D-glucoside; 1-O-[(2E)-sinapoyl]-beta-D-glucopyranose; 1-O-[(2E)-sinapoyl]-beta-D-glucose; 1-O-[(E)-sinapoyl]-beta-D-glucopyranose; 1-O-sinapoyl beta-D-glucoside

KEGG C01175; MetaCyc 1-O-SINAPOYL-BETA-D-GLUCOSE; ChEBI 16546

Formed in:
- UDP-glucose + Sinapate <=> UDP + 1-O-Sinapoyl-beta-D-glucose (rxn01713, EC 2.4.1.120, 2.4.1.126)
- D-Glucose + Sinapine <=> Choline + 1-O-Sinapoyl-beta-D-glucose (rxn02207, EC 2.3.1.91)
- beta-D-Glucose + Sinapine <=> Choline + 1-O-Sinapoyl-beta-D-glucose (rxn15389, EC 2.3.1.91)
- Sinapine + alpha-D-Glucose <=> Choline + 1-O-Sinapoyl-beta-D-glucose (rxn15390, EC 2.3.1.91)
- Sinapate + UDP-GLUCOSE <=> UDP + 1-O-Sinapoyl-beta-D-glucose (rxn27204, EC 2.4.1.120)
- 1-O-Sinapoyl-beta-D-glucose [inside] <=> 1-O-Sinapoyl-beta-D-glucose [outside] (rxn33020)
- D-Glucose => Choline + 1-O-Sinapoyl-beta-D-glucose (rxn43907, EC 2.3.1.91)
Consumed in:
- 2 1-O-Sinapoyl-beta-D-glucose <=> D-Glucose + 1,2-Bis-O-sinapoyl-beta-D-glucoside (rxn00046, EC 2.3.1.103)
- L-Malate + 1-O-Sinapoyl-beta-D-glucose <=> D-Glucose + Sinapoyl malate (rxn02382, EC 2.3.1.92)
- 2 1-O-Sinapoyl-beta-D-glucose <=> beta-D-Glucose + 1,2-Bis-O-sinapoyl-beta-D-glucoside (rxn15014, EC 2.3.1.103)
- 2 1-O-Sinapoyl-beta-D-glucose <=> 1,2-Bis-O-sinapoyl-beta-D-glucoside + alpha-D-Glucose (rxn15015, EC 2.3.1.103)
- L-Malate + 1-O-Sinapoyl-beta-D-glucose <=> beta-D-Glucose + Sinapoyl malate (rxn15399, EC 2.3.1.92)
- L-Malate + 1-O-Sinapoyl-beta-D-glucose <=> Sinapoyl malate + alpha-D-Glucose (rxn15400, EC 2.3.1.92)
- 1-O-Sinapoyl-beta-D-glucose + Cyanidin 3-O-glucoside => H+ + Sinapate + Cyanin (rxn40110, EC 2.4.1.299)
- 1-O-Sinapoyl-beta-D-glucose + Pelargonidin 3-glucoside => H+ + Sinapate + Pelargonin (rxn40138)
- 1-O-Sinapoyl-beta-D-glucose + Mirtillin => H+ + Sinapate + Delphin (rxn40139)
- Glucarate + 1-O-Sinapoyl-beta-D-glucose <=> D-Glucose + O-Sinapoylglucarate (rxn41656)
- 1-O-Sinapoyl-beta-D-glucose + cyanidin 3-O-[6-O-(4-O-beta-D-glucosyl-p-coumaroyl)-2-O-(beta-D-xylosyl)-beta-D-glucosyl]-5-O-(6-O-malonyl-beta-D-glucoside) <=> D-Glucose + cyanidin 3-O-[2-O-(2-O-(sinapoyl)-bata-D-xylopyranosyl) 6-O-(4-O-(beta-D-glucopyranosyl)-p-coumaroyl-bata-D-glucopyranoside] 5-O-[6-O-(malonyl) bata-D-glucopyranoside] (rxn42245, EC 2.3.1.al)
- 1-O-Sinapoyl-beta-D-glucose + arabidopsis anthocyanin A5 <=> D-Glucose + arabidopsis anthocyanin A9 (rxn43743)
- 1-O-Sinapoyl-beta-D-glucose + cyanidin 3-O-(6-O-beta-D-glucosyl-2-O-beta-D-xylosyl-beta-D-galactoside) <=> D-Glucose + H+ + cyanidin O-O-[6-O-(6-O-sinapoyl-beta-D-glucosyl)-2-O-beta-D-xylosyl-beta-D-galactoside] (rxn46051)
- 1-O-Sinapoyl-beta-D-glucose + Cyanidin 3-O-glucoside => H+ + Sinapate + cyanidin-3,5-diglucoside (rxn46056)
- 1-O-Sinapoyl-beta-D-glucose + arabidopsis anthocyanin A9 => H+ + Sinapate + cyanidin 3-O-[2-O-(2-O-(sinapoyl)-bata-D-xylopyranosyl) 6-O-(4-O-(beta-D-glucopyranosyl)-p-coumaroyl-bata-D-glucopyranoside] 5-O-[6-O-(malonyl) bata-D-glucopyranoside] (rxn46332)